Text mining of the figure suggests these Homo sapiens genes: RYR2, NFATC4, GATA4

Caption: Pressure-overload first induces ROS production, which in turn induces CaM dissociation and Ca2+ leakage, thereby activating hypertrophic signaling mediated through the CaM-CaMKII and Ca2+-calcineurin pathway. V3599K mutation within CaM binding domain of RyR2 enhances CaM binding to RyR2, thereby inhibiting CaM dissociation and Ca2+ leakage despite ROS production due to pressure-overload, and thus hypertrophic signaling is not activated.
Paper: Enhancing calmodulin binding to cardiac ryanodine receptor completely inhibits pressure-overload induced hypertrophic signaling. Michiaki Kohno, et al. Commun Biol. 2020;3:714. PMC7691336, Fig. 9
Pathway figure: Enhancing calmodulin binding to cardiac ryanodine receptor completely inhibits pressure-overload induced hypertrophic signaling
